Pathway: UMP biosynthesis via de novo pathway
Organism: Carboxydothermus hydrogenoformans (strain ATCC BAA-161 / DSM 6008 / Z-2901)

Class: Pyrimidine metabolism

Sub-pathway: (S)-dihydroorotate from bicarbonate
Step 2 of 3: Aspartate carbamoyltransferase catalytic subunit, gene pyrB (CHY_1502), UniProt Q3AC00, EC 2.1.3.2
  carbamoyl phosphate + L-aspartate = N-carbamoyl-L-aspartate + phosphate + H(+) [RHEA:20013]
  Function: Catalyzes the condensation of carbamoyl phosphate and aspartate to form carbamoyl aspartate and inorganic phosphate, the committed step in the de novo pyrimidine nucleotide biosynthesis pathway.
  Evidence for the pathway: by sequence model
Step 3 of 3: Dihydroorotase, gene pyrC (CHY_1501), UniProt Q3AC01, EC 3.5.2.3
  (S)-dihydroorotate + H2O = N-carbamoyl-L-aspartate + H(+) [RHEA:24296]
  Cofactors: Zn(2+)
  Evidence for the pathway: by sequence model

Sub-pathway: orotate from (S)-dihydroorotate (NAD(+) route)
Step 1 of 1: Dihydroorotate dehydrogenase B (NAD(+)), catalytic subunit, gene pyrD (CHY_1497), UniProt Q3AC05, EC 1.3.1.14
  (S)-dihydroorotate + NAD(+) = orotate + NADH + H(+) [RHEA:13513]
  Cofactors: FMN
  Location: Cytoplasm

Sub-pathway: UMP from orotate
Step 1 of 2: Orotate phosphoribosyltransferase, gene pyrE (CHY_1495), UniProt Q3AC07, EC 2.4.2.10
  orotidine 5'-phosphate + diphosphate = orotate + 5-phospho-alpha-D-ribose 1-diphosphate [RHEA:10380]
  Cofactors: Mg(2+)
  Function: Catalyzes the transfer of a ribosyl phosphate group from 5-phosphoribose 1-diphosphate to orotate, leading to the formation of orotidine monophosphate (OMP).
  Evidence for the pathway: by sequence model
Step 2 of 2: Orotidine 5'-phosphate decarboxylase, gene pyrF (CHY_1496), UniProt Q3AC06, EC 4.1.1.23
  orotidine 5'-phosphate + H(+) = UMP + CO2 [RHEA:11596]
  Function: Catalyzes the decarboxylation of orotidine 5'-monophosphate (OMP) to uridine 5'-monophosphate (UMP).
  Evidence for the pathway: by sequence model
